Automatic matches of the figure's words to Mus musculus gene names (unchecked): Ngf, Grb2, ras

Caption: Diagram of the proposed mechanism for OligoGM1 modulatory activities in N2a cells. At cell surface, OligoGM1 is able to directly bind and stabilize the TrkA-NGF complex triggering the hyperphosphorylation of the receptor at Tyr490 and the downstream MAPK pathway. The activated cascade stimulates several cellular events including the calcium signalling, the differentiation in neuron-like cells, the protection against neurotoxic stimuli (i.e. MPTP), the enhancement of mitochondrial bioenergetics. This image is updated from [, , , ]. GM1 saccharide representation is according to []. ERK, extracellular signal regulated protein kinases 1 and 2; Grb2, growth factor receptor bound protein 2; Gab1, Grb2-associated binder-1; RAS, GTP-binding protein; RAF, serine/threonine kinase; SHC, transforming protein 1; SOS, son of sevenless; p38 Mitogen-activated protein kinase, PLCγ, Phospholipase Cγ; PIP2, Phosphatidylinositol 4,5-bisphosphate; DAG, Diacylglycerol; IP3, Inositol trisphosphate; PKC, Protein kinase C
Paper: Turning the spotlight on the oligosaccharide chain of GM1 ganglioside. Elena Chiricozzi, et al. Glycoconj J. 2021;38(1):101-117. PMC7917043, F4
Pathway figure: Proposed mechanism for OligoGM1 modulatory activities in N2a cells
